From phenologs to silent suppressors: Identifying potential therapeutic targets for human disease
From phenologs to silent suppressors: Identifying potential therapeutic targets for human disease. Andy Golden. Mol Reprod Dev. ;84(11):1118-1132. PMC5690827, Figure 2

The canonical pathway by which an extracellular growth factor (GF) binds a receptor tyrosine kinase (RTK) to activate transcription in the nucleus is depicted. TX’L, transcriptional, ERK, Extracellular signal-regulated kinase; Ets, E26 transformation-specific transcription factor; GAP, GTPase-activating protein; GEF, Guanine nucleotide exchange factor; MEK, Mitogen-activated protein kinase (MAP)/ERK kinase. Reprinted, with permission, from .
